A human signalling or metabolic network element (an asterisk marks a variant)

## Definition
(LMP2A,LMP2B) -| (IFNAR1+IFNAR2)

## Steps
Step 1: (LMP2A,LMP2B) inhibits (IFNAR1+IFNAR2).

## Perturbants
* K19460 (LMP2A)  LMP2A; EBV latent membrane protein 2A
* K23074 (LMP2B)  LMP2B; EBV latent membrane protein 2B

## Genes
* IFNAR1; interferon alpha and beta receptor subunit 1 (GeneID 3454)
* IFNAR2; interferon alpha and beta receptor subunit 2 (GeneID 3455)

The network described above: EBV LMP2A/2B to IFN signaling pathway
KEGG network element N00471, Homo sapiens
Type: Pathogen

## Network maps
* TLR signaling (nt06517)
* Epstein-Barr virus (EBV) (nt06165)

## Pathways
* Epstein-Barr virus infection (hsa05169)

## Diseases
* Burkitt lymphoma (H00008)
* Hodgkin lymphoma (H00007)
* Nasopharyngeal cancer (H00054)

## References
* Ning S. Innate immune modulation in EBV infection. Herpesviridae 2:1 (2011) doi:10.1186/2042-4280-2-1
* Wang Y et al. The regulatory role of protein phosphorylation in human gammaherpesvirus associated cancers. Virol Sin 32:357-368 (2017) doi:10.1007/s12250-017-4081-9
* Shah KM et al. The EBV-encoded latent membrane proteins, LMP2A and LMP2B, limit the actions of interferon by targeting interferon receptors for degradation. Oncogene 28:3903-14 (2009) doi:10.1038/onc.2009.249
* Melchjorsen J. Learning from the messengers: innate sensing of viruses and cytokine regulation of immunity - clues for treatments and vaccines. Viruses 5:470-527 (2013) doi:10.3390/v5020470
